Metabolic model used for the determination of intracellular fluxes
Metabolic Network Fluxes in Heterotrophic Arabidopsis Cells: Stability of the Flux Distribution under Different Oxygenation Conditions. Thomas C.R. Williams, et al. Plant Physiol. 2008 Oct;148(2):704-718. PMC2556809, F5

Metabolic model used for the determination of intracellular fluxes. Free net fluxes are indicated with red arrows, while free exchange fluxes are indicated with red circles. All other exchange fluxes were constrained to zero during parameter fitting. The direction of arrows indicates the direction of positive flux as defined in the model. Flux names are given in italics. Abbreviations: fum (fumarate), OAA (oxaloacetate), cit (citrate), αKG (α-ketoglutarate). Standard abbreviations of amino acid names are used. Dashed boxes indicated where the subcellular localization of a metabolite or reaction cannot be inferred from the data or from the literature. The letters “p”, “c,” and “m” preceding metabolite names indicate separate pools of that metabolite in the plastid, cytosol, and mitochondrion, respectively. PPP indicates the pentose phosphate pathway. Output of CO2 from the system is included in the model but not illustrated here.
